MNXR123153: NADPH dehydrogenase (quinone)

Reaction: an electron-transfer quinol + NADP(+) = H(+) + an electron-transfer quinone + NADPH
Mass and charge balanced.
EC numbers: 1.6.5.10 (NADPH dehydrogenase (quinone))

The same reaction in each source database:
- MetaCyc RXN0-271: an electron-transfer quinone + NADPH + H+ => an electron-transfer quinol + NADP+
- ModelSEED rxn26027 (NADPH dehydrogenase (quinone); NADPH oxidase; NADPH2 dehydrogenase (quinone); NADPH:(quinone-acceptor) oxidoreductase; RXN0-271.c; reduced nicotinamide adenine dinucleotide phosphate (quinone) dehydrogenase): NADPH + H+ + ETR-Quinones = NADP + ETR-Quinols
